Organism: Homo sapiens

Ligands in cell-cell communication lists:
- TTR (Transthyretin): listed by Qiao 2014

Receptor: PTPN5
Protein name: Tyrosine-protein phosphatase non-receptor type 5